MNXR181021: thiosulfate:quinone oxidoreductase

Reaction: 2 thiosulfate (MNXM1094289) + benzosemiquinone (MNXM1107635) = tetrathionate (MNXM1781) + hydroquinone (MNXM376)
Not balanced or not checked.
EC numbers: 1.8.5.2 (thiosulfate dehydrogenase (quinone))

The same reaction in each source database:
- ModelSEED rxn35652 (thiosulfate:quinone oxidoreductase; 1.8.5.2-RXN.c.metaexp.BENZOSEMIQUINONE_HYDROQUINONE; TQO; thiosulfate dehydrogenase (quinone); thiosulfate oxidoreductase, tetrathionate-forming; thiosulfate:6-decylubiquinone oxidoreductase; thiosulphate:quinone oxidoreductase): 2 H2S2O3 + p-Benzosemiquinone = H+ + Quinol + Tetrathionate
- ModelSEED rxn35659 (thiosulfate:quinone oxidoreductase; 1.8.5.2-RXN.e.metaexp.BENZOSEMIQUINONE_HYDROQUINONE; TQO; thiosulfate dehydrogenase (quinone); thiosulfate oxidoreductase, tetrathionate-forming; thiosulfate:6-decylubiquinone oxidoreductase; thiosulphate:quinone oxidoreductase): 2 H2S2O3 + p-Benzosemiquinone = H+ + Quinol + Tetrathionate
